Reaction: H2O + Laminarin <-> Unknown (SABIO-RK)
MetaNetX Reaction: MNXR129709

Acremonium persicinum: glucan endo-1,6-beta-glucosidase (EC 3.2.1.75). Source: Purification and characterization of an extracellular (1 --> 6)-beta-glucanase from the filamentous fungus Acremonium persicinum (PMID 8670160).
  Laminarin + H2O => Unknown; rate law Michaelis-Menten; pH 5, 40 °C; Km(Laminarin) 1.67 mg/ml, concentration(Laminarin) 0.2 to 10 mg/ml
Candida albicans: glucan 1,3-beta-glucosidase (EC 3.2.1.58), XOG1 (P29717). Source: Hydrolase and transferase activities of the beta-1,3-exoglucanase of Candida albicans (PMID 10469155).
  H2O + Laminarin => Unknown; rate law Michaelis-Menten; pH 5.6, 30 °C; concentration(Laminarin) 0.0002 to 0.008 M, kcat 75 s^-1, kcat/Km(Laminarin) 9e+04 M^-1 s^-1, Km(Laminarin) 3.9 mg/ml, Km(Laminarin) 0.0008 M
Hordeum vulgare: glucan endo-1,3-beta-D-glucosidase (EC 3.2.1.39), P15737. Source: Purification and properties of three (1-->3)-beta-D-glucanase isoenzymes from young leaves of barley (Hordeum vulgare) (PMID 8424790).
  H2O + Laminarin => Unknown; tissue leaf; rate law Michaelis-Menten; pH 4.8, 37 °C; concentration(Laminarin) 0.2 to 1 mg/ml, Km(Laminarin) 0.000208 M, kcat 130 s^-1, kcat/Km(Laminarin) 6e+05 M^-1 s^-1
Hordeum vulgare: glucan endo-1,3-beta-D-glucosidase (EC 3.2.1.39), P34742. Source: Purification and properties of three (1-->3)-beta-D-glucanase isoenzymes from young leaves of barley (Hordeum vulgare) (PMID 8424790).
  H2O + Laminarin => Unknown; tissue leaf; rate law Michaelis-Menten; pH 4.8, 37 °C; concentration(Laminarin) 0.2 to 1 mg/ml, kcat 155 s^-1, Km(Laminarin) 0.000172 M, kcat/Km(Laminarin) 9e+05 M^-1 s^-1
Hordeum vulgare: glucan endo-1,3-beta-D-glucosidase (EC 3.2.1.39), Q02126. Source: Purification and properties of three (1-->3)-beta-D-glucanase isoenzymes from young leaves of barley (Hordeum vulgare) (PMID 8424790).
  H2O + Laminarin => Unknown; tissue leaf; rate law Michaelis-Menten; pH 4.8, 37 °C; Km(Laminarin) 0.00018 M, kcat/Km(Laminarin) 2e+05 M^-1 s^-1, concentration(Laminarin) 0.2 to 1 mg/ml, kcat 36 s^-1
Streptococcus bovis: licheninase (EC 3.2.1.73), O07856. Source: Isolation and overexpression of a gene encoding an extracellular beta-(1,3-1,4)-glucanase from Streptococcus bovis JB1 (PMID 9327538).
  Laminarin + H2O => Unknown